Organism: Homo sapiens
Source: UniProt family, family

Members (4):
- HAPLN1, HAPLN2, HAPLN3, HAPLN4

Category: HAPLN